An enzyme

Name of this enzyme: Transferred to 1.18.1.1
EC 1.6.7.2
Class: Oxidoreductases > Acting on NADH or NADPH > With an iron-sulfur protein as acceptor (deleted sub-subclass)

## Comment
Transferred entry: rubredoxin-NAD+ reductase. Now EC 1.18.1.1, rubredoxin-NAD+ reductase

## History
EC 1.6.7.2 created 1972, deleted 1978
